GlrKR Two-Component Signal Transduction System

Organism: Escherichia coli K-12 MG1655
Source: EcoCyc 27.1

Identifier: PWY0-1503
Synonyms: QseEF
Pathway class: Signal transduction pathways
Evidence: experimental
References: PMID 20965974, 32065419, 19843219, 15522865

Summary:
GlrKR is a two-component signaling system implicated in envelope homeostasis (see [PMID 30654491]). Together with the multifunctional RNA binding protein RapZ and the small RNAs GlmY and GlmZ (see [PMID 24667238]), the GlrKR two-component system forms a regulatory circuit that ensures glucosamine-6-phosphate homeostasis and envelope integrity [PMID 32065419].

GlrKR regulates expression of the glmY small RNA and of rpoE from σ54-dependent promoters [PMID 19843219, 27629414]. Activity of the GlrKR system is dependent on the outer membrane lipoporotein qseG which interacts physically with GlrK and may be responsible for signal perception [PMID 30040820]. The GlrKR phosphorylation cascade is directly activated by RapZ, which senses and responds to cellular glucosamine-6-phosphate (GlcN6P) status; RapZ activates GlrKR when cellular levels of GlcN6P are low; activation of the pathway ultimately results in increased translation of glmS (encoding glucosamine-6-phosphate synthase) and resultant production of glucosamine-6-phosphate [PMID 32065419]. 

The GlrKR two-component system strongly upregulates glmY transcription when cells enter stationary growth phase [PMID 19843219]. GlrR positively regulates transcription of rpoE (from the σ54-regulated rpoEP2 promoter) in response to overexpression of qseG; defects in lipopolysaccharide (LPS) synthesis induce transcription of rpoEP2/P3 promoters; the GlrKR (also known as QseEF) two-component system contributes to the complex transcriptional regulation of rpoE which permits rapid response to a variety of stress conditions including LPS alterations [PMID 27629414].

In pathogenic bacteria, such as enterohemorrhagic E. coli and Salmonella enterica serovar Typhimurium, the homologous signalling system known as QseEF is involved in the regulation of virulence genes in response to host signals (see [PMID 19289831, 20056703, 29358334]) 

glr: glmY regulating [PMID 19843219]

Reactions in order:
1. ATP [cytosol] + histidine kinase GlrK [inner membrane] => GlrK-N-phospho-L-histidine [inner membrane] + ADP [cytosol] (EC 2.7.13.3; RXN0-6388)
   no enzyme is linked to this step in the database
2. GlrK-N-phospho-L-histidine [inner membrane] + DNA-binding transcriptional activator GlrR [cytosol] => DNA-binding transcriptional activator GlrR-phosphorylated [cytosol] + histidine kinase GlrK [inner membrane] (EC 2.7.99; RXN0-6389)
   no enzyme is linked to this step in the database

Genes (2): glrR, glrK
